Alkylation of DNA leading to decreased sperm count
Adverse outcome pathway 322, AOP-Wiki

Abstract:
Decreased sperm count is a key endpoint in the assessment of male reproductive health as it is directly associated with impaired fertility. Exposure to DNA alkylating agents, including chemotherapeutic drugs and environmental toxicants, is associated with reduced sperm counts in experimental models and humans. However, the progression from DNA lesions to reduced sperm output has not been systematically organized in an AOP framework. This AOP addresses that gap by describing how DNA alkylation can lead to inadequate DNA repair, increased DNA strand breaks, apoptosis, impaired spermatogenesis, and ultimately decreased sperm count. Although genotoxicity data are not routinely used as predictors of male fertility effects, this AOP provides a basis for evaluating when such data may be informative for reproductive toxicity assessment and for developing future predictive toxicology approaches.
This AOP initiates with DNA alkylation (molecular initiating event, MIE). Alkylation-induced DNA lesions can then overwhelm DNA repair capacity (key event, KE1: inadequate repair) and an accumulation of DNA strand breaks (KE2). Persistent or unrepaired DNA damage activates DNA damage response pathways, ultimately leading to apoptosis (KE3). When apoptosis occurs in male germ cells and supporting testicular cells, excessive depletion of the developing germ cell population and disruption of structural support and endocrine signaling in the testis lead to decreased sperm counts (adverse outcome, AO) in sexually mature males.
This pathway is supported by strong biological plausibility and moderate to strong empirical evidence across multiple model systems, including human data, though quantitative understanding remains limited.

Events in order:
1. Molecular initiating event: Alkylation, DNA [molecular level]
2. Key event: Inadequate DNA repair [cellular level]
3. Key event: Increase, DNA strand breaks [molecular level]
4. Key event: Apoptosis [cellular level]
5. Adverse outcome: Decrease, Sperm count [individual level]

Causal links:
- Alkylation, DNA -> Inadequate DNA repair (adjacent, evidence high, quantitative understanding moderate)
- Inadequate DNA repair -> Increase, DNA strand breaks (adjacent, evidence high, quantitative understanding moderate)
- Increase, DNA strand breaks -> Apoptosis (adjacent, evidence high, quantitative understanding moderate)
- Apoptosis -> Decrease, Sperm count (adjacent, evidence high, quantitative understanding low)
- Alkylation, DNA -> Decrease, Sperm count (non-adjacent, evidence high, quantitative understanding low)

Taxa (evidence): human (high), Macaca mulatta (moderate), rat (high), mouse (high)
Life stages: Juvenile (high), Prepubertal (high), Adult, reproductively mature (high), Fetal (moderate)
Sex: Male (high)

Background:
The development of this AOP was motivated by the need to organize the well-established relationship between DNA alkylation and impaired male reproductive function into a formal mechanistic framework. DNA alkylation is a well-characterized form of genotoxic damage (Soll et al., 2017). In male spermatogonia and meiotic cells, alkylation of DNA in actively proliferating germ cells can trigger DNA damage responses, cell cycle arrest, and apoptosis, ultimately impairing spermatogenesis and leading to adverse reproductive outcomes (Kaina, 2003; Rübe et al., 2011; Li et al., 2025). Exposure to alkylating agents, particularly in the context of cancer chemotherapy, has long been associated with reduced sperm counts, oligozoospermia, azoospermia, and impaired fertility in males, with severity and recovery largely dependent on cumulative dose (reviewed by Howell and Shalet, 2005; Okada and Fujisawa, 2018). However, genotoxicity data are not routinely used as predictors of male fertility effects in reproductive toxicity assessment. This creates a need for a structured framework to evaluate when DNA damage in the male germline may be informative for reproductive hazard.
Human studies have reported associations between biomarkers of DNA alkylation and reduced sperm concentrations (Altakroni et al., 2021). Evidence from childhood cancer survivors also demonstrates that exposure during early life can impair germ cell populations and lead to reduced sperm production later in adulthood (Beaud et al., 2019; reviewed by Delessard et al., 2019). Experimental studies further demonstrate that alkylating agents produce dose-dependent and persistent reductions in sperm counts across species, including rodents, non-human primates, and humans (Meistrich, 1982a; Bucci and Meistrich, 1987; Hermann et al., 2009). Although DNA alkylation may occur during fetal, juvenile, or adult life stages, and can impair germ cell populations at any of these stages, the downstream events in this AOP involve spermatogenesis and sperm production; thus, the adverse outcome is manifested in sexually mature males.
This AOP branches from an existing AOP developed by Yauk et al., “Alkylation of DNA in Male Premeiotic Germ Cells Leading to Heritable Mutations” (AOP15), and contributes to the development of a broader AOP network for genotoxicity and reproductive toxicity.
An additional objective of this work is to facilitate the use of new approach methods (NAMs) in regulatory decision-making. By mechanistically linking early biological responses and adverse outcomes of regulatory concern, this AOP supports the development of novel models and screening tools to identify chemicals that may impair male fertility and provides a context for the use of data from NAMs. Additionally, by systematically organizing the existing knowledge on this topic we have identified key data gaps to guide future research in the field.

Evidence for chemical initiation (Alkylation, DNA):
Alkylating agents are prototypical DNA-reactive compounds and have been extensively studied for decades (reviewed in Beranek 1990). The chemicals can be direct-acting electrophiles, or can be converted from non-reactive substances to reactive metabolites via metabolism. A prototypical alkylating agent is N-ethyl-N-nitrosourea (chemical formula C3H7N3O2) (ENU). ENU is rapidly absorbed following oral exposure and intraperitoneal injections and distributed widely across the tissues. ENU is unstable and readily reacts with somatic and germ cell DNA in mice, rats, flies and hamsters, to alkylate DNA. Very generally, mono-functional (referring to the transfer of a single alkyl group) alkylating agents include:
1. Alkyl sulfates: e.g., diethyl (DES) and dimethyl sulfate (DMS);
2. Alkyl alkanesulfonates: e.g., methyl (MMS) and ethyl methanesulfonate (EMS);
3. Nitrosamides: e.g., methyl (MNU) and ethyl nitrosourea (ENU), methyl- (MNNG) and ethyl-N'-nitro-N-nitrosoguanidine (ENNG), and the indirect-acting (i.e., requiring metabolic activation) dimethyl (DMN) and diethyl nitrosamines (DEN).
ENU is the most widely studied and understood alkylating agent and as such has been instrumental in contributing to the knowledgebase in this field. Immunohistochemistry studies clearly indicate the presence of alkylated DNA following exposure to ENU in both somatic cells and spermatogonia (Kamino et al. 1995; Seiler et al. 1997; van Zeeland et al. 1990).

Domain of applicability:
DNA alkylation can occur in all cell types. DNA repair processes and apoptotic pathways are conserved across species. While decreased sperm counts are measurable only after sexual maturity, the upstream KEs and KERs are biologically plausible and operative across fetal, juvenile, and adult life stages. Therefore, the overall biological domain of applicability of the AOP is considered relevant to male individuals exposed during fetal, juvenile, or adult stages, with manifestation of the AO occurring after reproductive maturation. In the male reproductive system, this AOP is most relevant when alkylation damage occurs in proliferating or meiotic germ cells that contribute directly to sperm production.

Essentiality of the key events:
Overall, the essentiality of KEs in this AOP is supported primarily by indirect evidence from studies involving genetic manipulation, pharmacological intervention, and endpoint recovery, demonstrating that perturbation of upstream KEs is associated with corresponding changes in downstream KEs. A summary of the evidence supporting the essentiality of individual KEs and corresponding uncertainties or inconsistencies are provided in Table 1: summary of supporting evidence for essentiality of key events.
Impairment of DNA repair and DNA damage response (DDR) pathways consistently results in increased DNA strand breaks (KE2) and downstream apoptosis (KE3) in the presence of alkylating agents, indicating that upstream KEs are required for progression of the pathway. Although simultaneous measurements of alkyl DNA adducts, repair capacity, and sperm production within the same study are limited, exposure studies involving alkylating agents consistently show that greater DNA damage is associated with more severe and persistent impairment of sperm production across species, including rodents, non-human primates, and humans (Meistrich, 1982a, 1982b; Bucci and Meistrich, 1987; Hermann et al., 2009, Meistrich et al., 1992; Howell and Shalet, 2005; Okada and Fujisawa, 2018; Beaud et al., 2019). Together, these findings support the functional importance of DNA alkylation and DDR-related processes in progression of this AOP.
Essentiality of DNA strand breaks (KE2) is supported by studies showing that disruption of DDR signaling pathways (e.g., ATM inhibition) can prevent apoptosis even when DNA damage is present (Rodrigues et al., 2013). These findings highlight that damage sensing and downstream DDR signaling are required for the pathway to progress toward apoptotic cell death.
Evidence supporting the essentiality of apoptosis (KE3) is provided by intervention studies showing that attenuation of apoptotic signaling is associated with recovery of sperm counts (AO). Concordant reversibility across upstream and downstream endpoints following chemical or biological intervention supports the contribution of apoptosis to the AO (Oyovwi et al., 2023; Yaman et al., 2018; Udefa et al., 2020; Ehghaghi et al., 2022). However, many protective interventions also modulate oxidative stress and inflammatory pathways simultaneously, making it difficult to isolate apoptosis as the sole driver of sperm recovery.
Uncertainties include limitations in study design (e.g., reliance on single collection timepoints that do not capture temporal progression or delayed changes in sperm output), assay specificity (e.g., distinguishing primary DNA strand breaks from apoptotic DNA fragmentation), and incomplete characterization of quantitative relationships. Nonetheless, the overall weight of evidence supports a moderate level of essentiality.
Table 1. Summary of Supporting Evidence for Essentiality of Key Events
Event | Direct Essentiality Evidence | Indirect Essentiality Evidence | Uncertainties or Inconsistency
DNA alkylation (MIE) | Limited direct evidence | Exposure to alkylating agents leads to dose-dependent loss of germ cells and subsequent reductions in sperm counts (AO) across species; recovery may occur following removal of the stressor In rodents, treatment with alkylating agents at increasing doses results in dose-dependent decreases in testicular or epididymal sperm counts (Meistrich, 1982a, 1982b; Bucci and Meistrich, 1987). In rhesus macaques, similar progressive, dose-dependent declines have been observed following busulfan exposure, with higher doses leading to more persistent reductions in sperm production (Hermann et al., 2009). In cancer patients, the use of DNA alkylating drugs is strongly associated with lower sperm counts; such link is not observed in patients receiving non-alkylating drugs (Beaud et al., 2019). Repeated exposure to an alkylating agent caused a marked reduction in sperm counts in mice, with gradual recovery following cessation of exposure, demonstrating reversibility of the AO after removal of the stressor (Yin et al., 2014). | Formation of alkyl DNA adducts in germ cells has been demonstrated in vivo; however, there are limited integrated measurements of the MIE, downstream KEs, the AO in the same studies. Consequently, progression through the pathway is often inferred from the known mechanisms of alkylating agents.
Inadequate repair (KE1) | Depletion of O6-alkylguanine-DNA alkyltransferase (AGT/MGMT) leads to corresponding alterations in DNA strand break (KE2) formation Key studies: Roos et al. (2004) linked DNA alkylation (MIE), impaired repair (KE1), DNA strand breaks (KE2), and apoptosis (KE3) in proliferating human lymphocytes. Inactivation of MGMT increases persistence of alkylation-induced lesions, resulting in replication-dependent strand break formation and subsequent apoptosis. Carlsson et al. (2025) showed that pharmacological inhibition of MGMT enhanced N-nitrosodimethylamine-induced formation of DNA adducts (MIE), DNA strand breaks (KE2), and micronucleus formation in HepG2-CYP2E1 human liver cells. | Modulation of DNA repair (KE1) or DDR pathways leads to concurrent increases in DNA strand breaks (KE2) and apoptosis (KE3) Knockdown or knockout of CDKN2AIP, a regulator of DNA repair, leads to increased double strand breaks (DSBs) and apoptosis in mouse Sertoli cells and male germ cells (Cao et al., 2022). Greater impairment of DDR pathways (Nbn/Atm double deletion) results in more DSBs and apoptotic cells than Nbn single deletion in mouse neuronal tissues (Rodrigues et al., 2013). Similarly, single or double deletion of Apc/p53 (Méniel et al., 2015), bidirectional genetic modulation of CIRKIL/Ku70 (Xiao et al., 2023), inhibition of the PI3K/mTOR pathway (Liu et al., 2014), or homologous recombination (Stringer et al., 2020), result in more DSBs and apoptosis than wildtype or single deletion models. | DNA repair capacity is not measured directly in many studies. Accumulation of DSBs following impairment of DDR pathways is interpreted as evidence of insufficient repair.
DNA strand breaks (KE2) | Blocking signaling downstream of DNA strand breaks (KE2) prevents apoptosis (KE3) ATM inactivation prevents apoptosis in eye retina, despite the presence of DSBs (Rodrigues et al., 2013). | Modulation of the magnitude of DNA strand breaks (KE2) is associated with a corresponding change in apoptosis (KE3) The intervention studies listed in indirect evidence for KE1 also demonstrate a graded response-response relationship between DSBs and apoptosis. | TUNEL staining may detect both primary strand breaks and apoptotic DNA fragmentation, when KE2 and KE3 are measured at overlapping timepoints. More specific DSB markers (e.g., γH2AX) were used in several studies. The absence of detectable DNA strand breaks may reflect limitations in the sampling time and assay specificity/sensitivity (e.g., the alkaline comet assay may miss DSBs, or the 24-hour sampling window may miss transient, repaired lesions).
Apoptosis (KE3) | Limited direct evidence | Attenuation of apoptosis (KE3) leads to recovery of sperm counts (AO) Key study (Oyovwi et al., 2023): Pharmacological attenuation of apoptosis using quercetin fully reversed testicular damage and restored sperm counts following levetiracetam exposure in rats. Multiple KEs were measured in this study, including sperm DNA fragmentation index (KE2; inferred from aniline blue staining), apoptotic markers (KE3: caspase-3, p53, cytochrome c, Bcl-2), and the AO (testicular sperm counts and histological evidence of germ cell loss). The concordant reversal of these endpoints following the intervention provides strong support for the progression across KEs. Additional intervention studies using antioxidants or protective agents (e.g., L-carnitine, plant extracts, quercetin, selenium nanoparticles, and probiotics) demonstrate that reducing apoptotic signaling is associated with improved sperm counts following exposure to chemotherapeutic agents, toxicants, or radiation (Yaman et al., 2018; Udefa et al., 2020; Ehghaghi et al., 2022). | Protective agents often suppress inflammation and oxidative stress simultaneously. It is unclear if sperm recovery is due to reduced apoptosis or these co-activated pathways, or both. Apoptotic markers are often measured in whole testis homogenates and the AO is likely caused by apoptosis of mixed testicular cell populations. Inappropriate sampling time and high variability in sperm count data may lead to "false negatives" (Gur et al., 2023).

Weight of evidence:
Biological plausibility of KERs | Defining question | High (Strong) | Moderate | Low (Weak)
Is there a mechanistic relationship between KEup and KEdown consistent with established biological knowledge? | Extensive understanding of the KER based on extensive previous documentation and broad acceptance. | KER is plausible based on analogy to accepted biological relationships, but scientific understanding is incomplete. | Empirical support for association between KEs, but the structural or functional relationship between them is not understood.
MIE  KE1: Alkylation, DNA leads to inadequate DNA repair | STRONG Extensive evidence indicates that sufficiently high level of DNA alkylation can overwhelm cellular DNA repair machinery, leading to the persistence of DNA adducts and other unrepaired lesions. AGT, also known as MGMT in mammals, is an established suicide enzyme that can become saturated at high doses or after repeated exposure to alkylating agents, leading to inadequate DNA repair and accumulation of DNA alkyl adducts. This relationship is broadly conserved across species and cell types.
KE1  KE2: Inadequate DNA repair leads to Increase, DNA strand breaks | STRONG DNA adducts and repair intermediates can accumulate when alkylation damage exceeds repair capacity in cells, including the depletion of AGT/MGMT. It is well established that persistence of unrepaired alkyl DNA lesions can interfere with DNA replication and promote replication fork stalling, leading to DNA strand breaks, which then activate DDR pathways. Extensive mechanistic evidence supports a causal relationship between inadequate DNA repair of alkylation-induced damage and increased DNA strand breaks.
KE2  KE3: Increase, DNA strand breaks leads to Apoptosis | STRONG There is extensive mechanistic understanding of the DNA damage response pathways that link DNA strand breaks and apoptosis through both p53-dependent and independent mechanisms.
KE3  AO: Apoptosis leads to Decrease, Sperm Count | STRONG Loss of testicular cells (e.g., developing germ cells and supportive somatic cells) through apoptosis disrupts normal testicular function to support spermatogenesis, resulting in a subsequent decrease in mature sperm output. These mechanisms are well established across mammalian systems.
MIE  AO: Alkylation, DNA leads to Decrease, Sperm Count | STRONG The mechanistic linkage is conserved across species and supported by extensive knowledge of germ cell biology and toxicology. While alkylation damage can occur across all stages of spermatogenesis, effects on sperm counts are primarily driven by damage to proliferating and meiotic germ cells, whereas damage to post-meiotic cells predominantly affects sperm quality rather than quantity.
Essentiality of KEs | Defining question | High (Strong) | Moderate | Low (Weak)
Are downstream KEs and/or the AO prevented if an upstream KE is blocked? | Direct evidence from specifically designed experimental studies illustrating essentiality for at least one of the important KEs. | Indirect evidence that sufficient modification of an expected modulating factor attenuates or augments a KE. | No or contradictory experimental evidence of the essentiality of any of the KEs.
AOP-level | MODERATE Evidence supporting the essentiality of KEs is available from genetic and mechanistic studies. Modulation of DNA damage response and apoptotic pathways induce corresponding changes in downstream outcomes, including apoptosis and sperm counts. A limited number of studies provide more direct evidence of essentiality for specific KERs, while identifying a few essential signaling mediators involved in the transduction of DNA damage into apoptosis. However, such direct evidence is not consistently available across all KEs in the pathway, and much of the support remains indirect or context-specific.
Empirical support for KERs | Defining question | High (Strong) | Moderate | Low (Weak)
Does empirical evidence support that a change in KEup leads to an appropriate change in KEdown? Does KEup occur at lower doses and earlier time points than KE down and is the incidence of KEup> than that for KEdown? Inconsistencies? | Multiple studies showing dependent change in both events following exposure to a wide range of specific stressors. No or few critical data gaps or conflicting data. | Demonstrated dependent change in both events following exposure to a small number of stressors. Some inconsistencies with expected pattern that can be explained by various factors. | Limited or no studies reporting dependent change in both events following exposure to a specific stressor; and/or significant inconsistencies in empirical support across taxa and species that don’t align with hypothesized AOP.
MIE  KE1: Alkylation, DNA leads to inadequate DNA repair | STRONG Inadequate DNA repair is measured indirectly through persistence of DNA adducts or increases in mutations that result from unrepaired DNA damage. Extensive evidence from somatic and germ cells supports this KER (in particular for temporal concordance), although quantitative dose-response concordance is less well characterized. There are no apparent inconsistencies. Numerous studies demonstrate that alkyl DNA adducts persist when repair capacity is exceeded or repair pathways are impaired. In particular, saturation or depletion of AGT/MGMT results in increased persistence of O6-alkylguanine adducts, providing strong support for this KER.
KE1  KE2: Inadequate DNA repair leads to Increase, DNA strand breaks | MODERATE Limited in vivo data are available. However, multiple in vitro and genetic studies demonstrate that impairment of DNA repair or DDR pathways result in increased accumulation and persistence of DNA strand breaks in both somatic cells and germ cells following exposure to genotoxic stressors. In the context of DNA alkylation, saturation or depletion of AGT/MGMT leads to persistence of O6-alkylguanine lesions, which are subsequently converted into DNA strand breaks, consistent with temporal concordance. Studies involving AGT depletion and repair-deficient systems provide empirical support for the essential role of inadequate repair of alkylation DNA damage in the accumulation of DNA strand breaks.
KE2  KE3: Increase, DNA strand breaks leads to Apoptosis | STRONG Temporal concordance is consistently observed, with DNA strand breaks occurring earlier or concurrently with apoptotic responses across in vitro somatic and germ cells, and rodent models. Dose concordance is supported, although dose-response data are limited in some studies. Evidence for incidence concordance is supported by a small number of studies, while others are limited by lack of appropriate measurements.
KE3  AO: Apoptosis leads to Reduce, Sperm Count | STRONG Concordant changes between increased apoptosis and decreased sperm counts are have been consistently observed across multiple in vivo rodent studies. Temporal alignment is biologically supported, although it is often inferred rather than directly measured. Evidence for dose concordance is limited as many studies used a single exposure dose, preventing assessment of dose-dependent changes. Incidence concordance is generally not assessed, as both apoptosis and sperm count are typically reported as continuous outcomes (e.g., group means) rather than as the proportion of individual animals meeting predefined criteria for increased apoptosis or reduced sperm counts. Nevertheless, the consistency of the empirical evidence, together with multiple intervention studies demonstrating recovery of sperm counts following attenuation of apoptotic signaling, provides strong support for this KER.
MIE  AO: Alkylation, DNA leads to Decrease, Sperm Count | STRONG Empirical evidence from both experimental animal models and human studies supports a consistent relationship between DNA alkylation and reduced sperm counts. Although direct measurement of both KEs in the same study is limited, extrapolation across studies involving exposure to well-characterized alkylating agents provides strong empirical support for temporal and dose concordance. Reduction in sperm counts occur after delays consistent with spermatogenic progression, and higher exposures lead to greater and more sustained decreases in sperm counts across multiple studies and stressors.

Known modulating factors:
Modulating Factor | Influence on Outcome | KER(s) involved
DNA repair capacity | Determines the threshold at which DNA alkylation damage exceeds repair capacity and leads to insufficient or incorrect repair; lower capacity increases persistence and numbers of DNA lesions and the severity of downstream effects. | MIEKE1 KE1KE2 KE2KE3
Exposure dose/duration | Exposure doses and duration are strong modulating factors of the magnitude of effects across KEs. Higher doses or prolonged exposure are expected to increase cumulative DNA damage, which can lead to more severe downstream effects. At overtly cytotoxic concentrations (i.e., >50%, in the context of in vitro genotoxicity testing), non-specific cytotoxicity can occur, making it difficult to attribute apoptotic responses and the AO specifically to DNA alkylation. | All KERs
Stress-related pathways | Co-activation of parallel stress response pathways, oxidative stress, and/or inflammation, can amplify DNA damage and apoptosis, enhancing downstream effects independent of DNA alkylation. | KE1KE2 KE2KE3
Germ cell developmental stage | Proliferating or differentiating germ cells are more susceptible to DNA alkylation damage. Damage in spermatogonial stem cells (SSCs) leads to long-term or permanent reductions in sperm counts; damage in later stages results in transient effects or reduces sperm quality rather than quantity. | KE2KE3 KE3AO MIEAO
Spermatogenic kinetics | The delay between DNA damage and observable reduction in sperm counts, as well as the time required for recovery (if SSCs survive), is determined by species-specific spermatogenic kinetics. | KE3AO MIEAO

Quantitative considerations:
The overall quantitative understanding of the KERs in this AOP is low. While individual KERs are supported by qualitative evidence of dose-response and temporal concordance, quantitative relationships between KEs are not well defined.
Some studies demonstrate graded changes between adjacent KEs following genetic or pharmacological modulation (e.g., KER2 and KER3), supporting response-response relationships. More details are provided in the individual KERs.
A threshold-based response is expected in this AOP, as DNA damage must exceed the repair capacity to propagate to downstream effects. In addition, a sufficient level of germ cell apoptosis is likely required before a measurable decline in sperm count occurs. However, several modulating factors have been identified, and the quantitative relationships are not generalizable across cell types, tissues, or developmental stages.

References:
Altakroni, B., Nevin, C., Carroll, M., Murgatroyd, C., Horne, G., Brison, D. R. & Povey, A. C. (2021). The marker of alkyl DNA base damage, N7-methylguanine, is associated with semen quality in men. Scientific Reports, 11(1), 3121. https://doi.org/10.1038/s41598-021-81674-x
Beaud, H., Albert, O., Robaire, B., Rousseau, M. C., Chan, P. T. K. & Delbes, G. (2019). Sperm DNA integrity in adult survivors of paediatric leukemia and lymphoma: A pilot study on the impact of age and type of treatment. PLoS ONE, 14(12), e0226262. https://doi.org/10.1371/journal.pone.0226262
Bucci, L. R. & Meistrich, M. L. (1987). Effects of busulfan on murine spermatogenesis: cytotoxicity, sterility, sperm abnormalities, and dominant lethal mutations. Mutation Research/Fundamental and Molecular Mechanisms of Mutagenesis, 176(2), 259–268. https://doi.org/10.1016/0027-5107(87)90057-1
Carlsson, M. J., Herzog, N., Felske, C., Ackermann, G., Regier, A., Wittmann, S., Cereijo, R. F., Sturla, S. J., Küpper, J.-H. & Fahrer, J. (2025). The DNA Repair Protein MGMT Protects against the Genotoxicity of N‑Nitrosodimethylamine, but Not N‑Nitrosodiethanolamine and N‑Nitrosomethylaniline, in Human HepG2 Liver Cells with CYP2E1 Expression. Chemical Research in Toxicology, 38(6), 1134–1146. https://doi.org/10.1021/acs.chemrestox.5c00133
Cao, Y., Sun, Q., Chen, Z., Lu, J., Geng, T., Ma, L. & Zhang, Y. (2022). CDKN2AIP is critical for spermiogenesis and germ cell development. Cell & Bioscience, 12(1), 136. https://doi.org/10.1186/s13578-022-00861-z
Delessard, M., Saulnier, J., Rives, A., Dumont, L., Rondanino, C. & Rives, N. (2020). Exposure to Chemotherapy During Childhood or Adulthood and Consequences on Spermatogenesis and Male Fertility. International Journal of Molecular Sciences, 21(4), 1454. https://doi.org/10.3390/ijms21041454
Ehghaghi, A., Zokaei, E., Modarressi, M. H., Tavoosidana, G., Ghafouri-Fard, S., Khanali, F., Motevaseli, E. & Noroozi, Z. (2022). Antioxidant and anti-apoptotic effects of selenium nanoparticles and Lactobacillus casei on mice testis after X-ray. Andrologia, 54(11), e14591. https://doi.org/10.1111/and.14591
Gur, C., Akarsu, S. A., Akaras, N., Tuncer, S. C. & Kandemir, F. M. (2023). Carvacrol reduces abnormal and dead sperm counts by attenuating sodium arsenite-induced oxidative stress, inflammation, apoptosis, and autophagy in the testicular tissues of rats. Environmental Toxicology, 38(6), 1265–1276. https://doi.org/10.1002/tox.23762
Hermann, B. P., Sukhwani, M., Lin, C., Sheng, Y., Tomko, J., Rodriguez, M., Shuttleworth, J. J., McFarland, D., Hobbs, R. M., Pandolfi, P. P., Schatten, G. P. & Orwig, K. E. (2009). Characterization, Cryopreservation, and Ablation of Spermatogonial Stem Cells in Adult Rhesus Macaques. Stem Cells, 25(9), 2330–2338. https://doi.org/10.1634/stemcells.2007-0143
Howell, S. J. & Shalet, S. M. (2005). Spermatogenesis After Cancer Treatment: Damage and Recovery. JNCI Monographs, 2005(34), 12–17. https://doi.org/10.1093/jncimonographs/lgi003
Kaina, B. (2003). DNA damage-triggered apoptosis: critical role of DNA repair, double-strand breaks, cell proliferation and signaling. Biochemical Pharmacology, 66(8), 1547–1554. https://doi.org/10.1016/s0006-2952(03)00510-0
Li, N., Wang, H., zou, S., Yu, X. & Li, J. (2025). Perspective in the Mechanisms for Repairing Sperm DNA Damage. Reproductive Sciences, 32(1), 41–51. https://doi.org/10.1007/s43032-024-01714-5
Liu, W.-L., Gao, M., Tzen, K.-Y., Tsai, C.-L., Hsu, F.-M., Cheng, A.-L. & Cheng, J. C.-H. (2014). Targeting Phosphatidylinositide3-Kinase/Akt pathway by BKM120 for radiosensitization in hepatocellular carcinoma. Oncotarget, 5(11), 3662–3672. https://doi.org/10.18632/oncotarget.1978
Meistrich, M. L. (1982a). Quantitative Correlation Between Testicular Stem Cell Survival, Sperm Production, and Fertility in the Mouse After Treatment With Different Cytotoxic Agents. Journal of Andrology, 3(1), 58–68. https://doi.org/10.1002/j.1939-4640.1982.tb00646.x
Meistrich, M. L., Finch, M., Cunha, M. F. da, Hacker, U. & Au, W. W. (1982b). Damaging effects of fourteen chemotherapeutic drugs on mouse testis cells. Cancer Research, 42(1), 122–131.
Meistrich, M. L., Wilson, G., Brown, B. W., Cunha, M. F. da & Lipshultz, L. I. (1992). Impact of cyclophosphamide on long-term reduction in sperm count in men treated with combination chemotherapy for Ewing and soft tissue sarcomas. Cancer, 70(11), 2703–2712. https://doi.org/10.1002/1097-0142(19921201)70:11<2703::aid-cncr2820701123>3.0.co;2-x
Méniel, V., Megges, M., Young, M. A., Cole, A., Sansom, O. J., Clarke, A. R. (2015). Apc and p53 interaction in DNA damage and genomic instability in hepatocytes. Oncogene, 34(31), 4118–4129. https://doi.org/10.1038/onc.2014.342
Murphy, C. J. & Richburg, J. H. (2015). Implications of Sertoli cell induced germ cell apoptosis to testicular pathology. Spermatogenesis, 4(2), e979110. https://doi.org/10.4161/21565562.2014.979110
Okada, K. & Fujisawa, M. (2018). Recovery of Spermatogenesis Following Cancer Treatment with Cytotoxic Chemotherapy and Radiotherapy. The World Journal of Men’s Health, 36(2), 166–174. https://doi.org/10.5534/wjmh.180043
Oyovwi, M. O., Oghenetega, O. B., Victor, E., Faith, F. Y. & Uchechukwu, J. G. (2023). Quercetin protects against levetiracetam induced gonadotoxicity in rats. Toxicology, 491, 153518. https://doi.org/10.1016/j.tox.2023.153518
Roos, W., Baumgartner, M. & Kaina, B. (2004). Apoptosis triggered by DNA damage O6-methylguanine in human lymphocytes requires DNA replication and is mediated by p53 and Fas/CD95/Apo-1. Oncogene, 23(2), 359–367. https://doi.org/10.1038/sj.onc.1207080
Rodrigues, P. M. G., Grigaravicius, P., Remus, M., Cavalheiro, G. R., Gomes, A. L., Rocha-Martins, M., Martins, M. R., Frappart, L., Reuss, D., McKinnon, P. J., Deimling, A. von, Martins, R. A. P. & Frappart, P.-O. (2013). Nbn and Atm Cooperate in a Tissue and Developmental Stage-Specific Manner to Prevent Double Strand Breaks and Apoptosis in Developing Brain and Eye. PLoS ONE, 8(7), e69209. https://doi.org/10.1371/journal.pone.0069209
Rübe, C. E., Zhang, S., Miebach, N., Fricke, A. & Rübe, C. (2011). Protecting the heritable genome: DNA damage response mechanisms in spermatogonial stem cells. DNA Repair, 10(2), 159–168. https://doi.org/10.1016/j.dnarep.2010.10.007
Soll, J. M., Sobol, R. W. & Mosammaparast, N. (2017). Regulation of DNA Alkylation Damage Repair: Lessons and Therapeutic Opportunities. Trends in Biochemical Sciences, 42(3), 206–218. https://doi.org/10.1016/j.tibs.2016.10.001
Udefa, A. L., Amama, E. A., Archibong, E. A., Nwangwa, J. N., Adama, S., Inyang, V. U., Inyaka, G. U., Aju, G. J., Okpa, S. & Inah, I. O. (2020). Antioxidant, anti-inflammatory and anti-apoptotic effects of hydro-ethanolic extract of Cyperus esculentus L. (tigernut) on lead acetate-induced testicular dysfunction in Wistar rats. Biomedicine & Pharmacotherapy, 129, 110491. https://doi.org/10.1016/j.biopha.2020.110491
Xiao, H., Zhang, M., Wu, H., Wu, J., Hu, X., Pei, X., Li, D., Zhao, L., Hua, Q., Meng, B., Zhang, X., Peng, L., Cheng, X., Li, Z., Yang, W., Zhang, Q., Zhang, Y., Lu, Y. & Pan, Z. (2022). CIRKIL Exacerbates Cardiac Ischemia/Reperfusion Injury by Interacting With Ku70. Circulation Research, 130(5), e3–e17. https://doi.org/10.1161/circresaha.121.318992
Yaman, O., & Topcu-Tarladacalisir, Y. (2018). L-carnitine counteracts prepubertal exposure to cisplatin induced impaired sperm in adult rats by preventing germ cell apoptosis. Biotechnic & Histochemistry, 1-11. doi:10.1080/10520295.2017.1401661
Yauk, C. L., Lambert, I. B., Meek, M. E. B., Douglas, G. R. & Marchetti, F. (2015). Development of the adverse outcome pathway “alkylation of DNA in male premeiotic germ cells leading to heritable mutations” using the OECD’s users’ handbook supplement. Environmental and Molecular Mutagenesis, 56(9), 724–750. https://doi.org/10.1002/em.21954